Compound: 2-N-Dodecyltetrahydrothiophene
KEGG compound C11076
Also called: DTHT

Properties
* Formula: C16H32S
* Exact mass: 256.2225
* Mol weight: 256.4903

Cross-references
* CAS: 78313-84-5
* PubChem: 13258
* ChEBI: 1220
* NIKKAJI: J2.788.525J
